SynGO synapse annotation of Sipa1l2
GO-CAM causal activity model. Organism: Mus musculus.
Rationale: Authors use a FRET sensor of ERK1/2 activation localized to presynapses and correlate the presence of over-expressed SIPA1L2 with lower fluorescence lifetime of the donor pair, that indirectly indicated ERK activation. In a rescue experiments, restoration of SIPA1L2 rescues the ERK-dependent phosphorylation of Synapsin in sipa1l2-/- cells.. Experimental description: Recombinant DNA used to visualized SIPA1L2 tagged with fluorescent reporters derives from mouse (Suppl. table 1). Recombinant DNA was over expressed in rat hippocampal primary neurons and wt and sipa1l2-/- primary hippocampal neurons.
Gene products: Sipa1l2

Annotated activities:
1. activity of Sipa1l2 [cell-based assay, confocal microscopy, direct assay, knockout, over expression analysis: PMID 31784514]
   part of: presynaptic signal transduction (occurs in glutamatergic synapse (part of hippocampal formation)) [PMID 31784514]